# gga-miR-1697

Organism: Gallus gallus
Source: miRTarBase
Content: experimentally tested microRNA to target interactions; genes are those of the organism named

Repressed targets with strong evidence (1):
- CTNNB1 (catenin beta 1): Immunohistochemistry, In situ hybridization, Luciferase reporter assay, qRT-PCR; PMID 24055276
